A biochemical reaction

Equation
D-Arginine + 2-Oxo acid <=> 5-Guanidino-2-oxopentanoate + D-Amino acid

Compounds
* 2-Oxo acid (C00161, C2HO3R)
* D-Amino acid (C00405, C2H4NO2R)
* D-Arginine (C00792, C6H14N4O2)
* 5-Guanidino-2-oxopentanoate (C03771, C6H11N3O3)

Substrate-product pairs
* D-Arginine / 5-Guanidino-2-oxopentanoate (RC00006)
* 2-Oxo acid / D-Amino acid (RC00025)

Pathways
* D-Amino acid metabolism (map00470)
* Metabolic pathways (map01100)

This reaction is D-arginine:2-oxoglutarate aminotransferase.
KEGG reaction R02924

Enzymes
* D-amino-acid transaminase (EC 2.6.1.21)

Orthologs
* D-alanine transaminase (dat, K00824)
